Regulation of skeletal muscle fiber development enabled by mymx and mymk Drer
GO-CAM causal activity model. Organism: Danio rerio.
Gene products: mymk, mymx

Activities:
1. activity of mymx [mutant phenotype: PMID 41321131]
   is causally upstream of or within regulation of skeletal muscle fiber development [mutant phenotype: PMID 41321131]
2. activity of mymk [mutant phenotype: PMID 41321131]
   is causally upstream of or within regulation of skeletal muscle fiber development [mutant phenotype: PMID 41321131]